Wave1-Bcl-xl-Pancortin-2 complex, focal ischemic stroke induced
Organism: Mus musculus
Source: CORUM 5.0

Subunits:
- Bad
- Olfm1
- Wasf1